Abcg2 mouse PMID:19032939
GO-CAM causal activity model. Organism: Mus musculus.
Gene products: Abcg2

Activities:
1. activity of Abcg2 [direct assay: PMID 19032939]
   occurs in: acrosomal vesicle [PMID 19032939]
   part of: spermatogenesis [PMID 19032939]